Reaction: 2-oxoglutarate + O2 + an N(2)-[(3R)-3-(2-saturated-acyloxy)acyl]-L-ornithine lipid = CO2 + succinate + a 2-hydroxyornithine lipid
Mass and charge balanced.
Compounds:
- 2-oxoglutarate (MNXM1368744; chebi:16810), C5H4O5, charge -2, SMILES O=C([O-])CCC(=O)C(=O)[O-]
- O2 (MNXM735438; chebi:15379), O2, charge 0, SMILES O=O
- an N(2)-[(3R)-3-(2-saturated-acyloxy)acyl]-L-ornithine lipid (MNXM742205; chebi:138473), C10H16N2O5*2, charge 0, SMILES [*]CC(=O)O[C@H]([*])CC(=O)N[C@@H](CCC[NH3+])C(=O)[O-]
- CO2 (MNXM13; chebi:16526), CO2, charge 0, SMILES O=C=O
- succinate (MNXM25; chebi:30031), C4H4O4, charge -2, SMILES O=C([O-])CCC(=O)[O-]
- a 2-hydroxyornithine lipid (MNXM742263; chebi:139171), C10H16N2O6*2, charge 0, SMILES [*]C(O)C(=O)O[C@H]([*])CC(=O)N[C@@H](CCC[NH3+])C(=O)[O-]

The same reaction in each source database:
- Rhea: an N(2)-[(3R)-3-(2-saturated-acyloxy)acyl]-L-ornithine lipid + 2-oxoglutarate + O2 = a 2-hydroxyornithine lipid + succinate + CO2

Names: ornithine lipid ester-linked acyl 2-hydroxylase
EC numbers: 1.14.11.58 (ornithine lipid ester-linked acyl 2-hydroxylase)
Source identifiers: Rhea 55756
MetaNetX MNXR170572
